One subsystem of iECED1_1282, a genome-scale metabolic model of Escherichia coli ED1a: 384 reactions.

Boundary reactions, extracellular space, leaves the system: Acetoacetate; Acetate; N-Acetyl-D-galactosamine; Acetaldehyde; (R)-Propane-1,2-diol; (S)-Propane-1,2-diol; 1,4-alpha-D-glucan; 1,5-Diaminopentane; N-Acetyl-D-galactosamine 1-phosphate; 2',3'-Cyclic AMP; N-Acetyl-D-glucosamine; Phosphoethanolamine KDO(2)-lipid (A); N-Acetyl-D-glucosamine 1-phosphate; Enterochelin; 2',3'-Cyclic CMP; Ethanolamine; N-Acetyl-D-mannosamine; N-Acetylmuramate; N-Acetylneuraminate; Ethanesulfonate; 2',3'-Cyclic GMP; Ethanol; 4-Amino-4-deoxy-L-arabinose modified core oligosaccharide lipid A; O-Acetyl-L-serine; D-Fructose 6-phosphate; Formaldehyde; Fe(III)dicitrate; Ferric 2,3-dihydroxybenzoylserine; Fe(III)hydroxamate; Fe(III)hydoxamate, unloaded; Adenine; Adenosine; Adenosylcobalamin; Silver; Agmatine; 2-Oxoglutarate; Beta-Alanine; D-Alanine; L-Alanine; D-Alanyl-D-alanine; D-Allose; Allantoin; Ferrichrome; Ferrichrome minus Fe(III); Fe-enterobactin; Generic ferrioxamine-Fe-III; Ferroxamine minus Fe(3); AMP; N-Acetyl-D-glucosamine(anhydrous)N-Acetylmuramic acid; 2',3'-Cyclic UMP; L-Arabinose; Arbutin; Formate; D-Fructose; Fructoselysine; Aerobactin minus Fe3; 2,3-diaminopropionate; Aerobactin; L-Arginine; D-Fructuronate; L-Fucose; Fumarate; Fusidic acid; D-Glucose 1-phosphate; Sn-Glycero-3-phosphocholine; L-Ascorbate; L-Asparagine; Arsenite; L-Aspartate; Sn-Glycero-3-phosphoethanolamine; Glycerophosphoglycerol; Biotin; Meso-2,6-Diaminoheptanedioate; Butyrate (n-C4:0); Butanesulfonate; Sn-Glycero-3-phospho-1-inositol; Glycerophosphoserine; D-Glucose 6-phosphate; D-Galactose; Cobinamide; Beta D-Galactose; Alpha-D-Galactose 1-phosphate; 2-Dehydro-3-deoxy-D-gluconate; D-Galactarate; D-Galactonate; Cadmium; Cys Gly; Choline; 3,4-Dihydroxyphenylacetaldehyde; N,N'-diacetylchitobiose; Citrate; L-Galactonate; Galactitol; D-Galacturonate; Chloramphenicol; D-Glucosamine; D-Glucosamine 6-phosphate; Gamma-butyrobetaine; CMP; Core oligosaccharide lipid A; Core oligosaccharide lipid A diphosphate; GDP; 3 AMP; Coprogen; Coprogen unloaded (no Fe(III)); D-Gluconate; D-Glucarate; L-Carnitine; 3 CMP; D-Carnitine; Cytosine; D-Glucuronate; D-Glucuronate 1-phosphate; L-Glutamine; Cu+; Guanosine 3 phosphate; L-Glutamate; Glycine; Hydrogen cyanide; 3-hydroxycinnamic acid; Cyanate; D-Glyceraldehyde; Glycine betaine; D-Cysteine; Glycerol; 3-Hydroxypropanoate; (R)-Glycerate; Glycerol 2-phosphate; L-Cysteine; Cytidine; Deoxyadenosine; DAMP; Decanoate (n-C10:0); DCMP; Glycerol 3-phosphate; Glycolate; GMP; Guanosine; Oxidized glutathione; Deoxycytidine; Dodecanoate (n-C12:0); 3-(3-hydroxy-phenyl)propionate; DGMP; Deoxyguanosine; Reduced glutathione; GTP; Guanine; Dihydroxyacetone; DIMP C10H12N4O7P; Hydrogen.

Boundary reactions, extracellular space, leaves the system: Deoxyinosine; 3 UMP; Dimethyl sulfide; Dimethyl sulfoxide; Hydrogen peroxide; Dopamine; Hydrogen sulfide; Doxorubicin; 4-Aminobutanoate; DTMP; DUMP; Hepta-acylated core oligosaccharide lipid A (E. coli); Hepta-acylated KDO(2)-lipid (A); Hexadecanoate (n-C16:0); Deoxyuridine; 4-Hydroxyphenylacetaldehyde; (enterobacterial common antigen)x4 core oligosaccharide lipid A; IMP; Hexadecenoate (n-C16:1); Mercury charged 2; L-Histidine; L-Homoserine; Hexanoate (n-C6:0); Hypoxanthine; Indole; 5-Dehydro-D-gluconate; Myo-Inositol; Inosine; L-Idonate; L-Isoleucine; Isethionic acid; 5-Methylthio-D-ribose; KDO(2)-lipid IV(A); L-alanine-D-glutamate; D-Lactate; L-Rhamnose; D-Sorbitol; L-Lactate; D-Serine; Lactose; L-alanine-D-glutamate-meso-2,6-diaminoheptanedioate; L-Leucine; KDO(2)-lipid (A); L-Serine; Shikimate; L-alanine-D-glutamate-meso-2,6-diaminoheptanedioate-D-alanine; Cold adapted KDO(2)-lipid (A); Lipoate; Sulfur dioxide; L-Lysine; L-Lyxose; D-Malate; Sulfite; Spermidine; L-Malate; L-alanine-L-glutamate; Maltose; Maltohexaose; Maltopentaose; Succinate; Sucrose; Sulfoacetate; D-tartrate; L-tartrate; Taurine; Thiocyanate; Thiamin; Maltotriose; Maltotetraose; D-Mannose; D-Mannose 6-phosphate; 2(alpha-D-Mannosyl)-D-glycerate; Melibiose; Methanol; L-Threonine; L-Threonine O-3-phosphate; Thymine; D-Methionine; L-Methionine; L-methionine-R-sulfoxide; Thymidine; Trimethylamine; L-Methionine Sulfoxide; Minocycline; Myo-Inositol hexakisphosphate; S-Methyl-L-methionine; Trimethylamine N-oxide; Trehalose; L-Tryptophan; Thiosulfate; Tetradecanoate (n-C14:0); Tetradecenoate (n-C14:1); D-Mannitol; Methanesulfonate; Tetracycline; Nitrous oxide; Tyramine; L-Tyrosine; Phosphotyrosine; Nicotinate; UDP-N-acetyl-D-glucosamine; NMN; UDP-N-acetyl-D-galactosamine; UDPglucose; UDPgalactose; Nitric oxide; Nitrite; UDP-D-glucuronate; UMP; Uracil; Urea; Uridine; Nitrate; Novobiocin; (O16 antigen)x4 core oligosaccharide lipid A; Superoxide anion; Octadecanoate (n-C18:0); Octadecenoate (n-C18:1); L-Valine; Octanoate (n-C8:0); Xanthine; Xanthosine 5'-phosphate; Ornithine; Orotate; Phenylacetaldehyde; Phenethylamine; Xanthosine; D-Xylose; L-Phenylalanine; Protoheme; (R)-Pantothenate; L-Xylulose; Propionate (n-C3:0); Propanal; Phenylpropanoate; Phosphonate; L-Proline; L-Prolinylglycine; Psicoselysine; O-Phospho-L-serine; Putrescine; Pyridoxamine; Pyridoxal; Pyridoxine; Pyruvate; Quinate; Alpha-D-Ribose 5-phosphate; Rifampin; D-Ribose; Salmochelin-S2.

Boundary reactions, extracellular space, leaves the system: Iron; Ferrioxamine-E; Phosphoenolpyruvate; 2-3-dihydroxybenzoylserine trimer; Tetrathionate; Salmochelin-S4; D-Tagatose; N Ribosylnicotinamide; Oxaloacetate; Salmochelin-S2-Fe-III; Ferrioxamine-E-fe; L Cystine; Aminoimidazole-riboside; 2-3-dihydroxybenzoylserine trimer-Fe-III; 1-deoxy-D-xylulose; 3-Phospho-D-glycerate; Deoxyribose; Ferrioxamine-B-fe; Salmochelin-S4-Fe-III; D-Glycerate 2-phosphate; Undecaprenyl diphosphate galactose-rhamnose-mannose-abequose; Ferrioxamine-G-fe; Formamide; Membrane LPS mixture; Salmochelin-SX; 2-Aminoethylphosphonate; Isocitrate; Undecaprenyl diphosphate galactose-rhamnose-mannose-abequose-acetyl; L-gulonate; Ferrioxamine-G; O-antigen-x20-core-oligosaccharide-lipid-A; Residual-atoms-of-reaction-DMBZIDSYN; KO-KDO-LIPID A; Diacetyl C4H6O2; 3 Hydroxyphenylacetic acid; 4 Hydroxyphenylacetic acid; R R 2 3 Butanediol C4H10O2; 1,3-Propanediol; Ribitol; Cellobiose; Benzoate; 3 Nitrotyramine; 6 Aminopenicillanic acid; D-Arabitol; Penicillin G; Phenylacetic acid; Salicin; D Galactosamine; Raffinose; O6 antigen x4 core oligosaccharide lipid A; 4-Hydroxyphenylacetate; D Arabinose; 4-Aminobenzoate; Cis-Aconitate; Tricarballylate; Ferrioxamine-B; Trithionate; 4-Hydroxy-L-threonine.

Boundary reactions, extracellular space, both ways: Fe2+; Iron (Fe3+); Calcium; Cob(I)alamin; Chloride; CO2; Co2+; D-Glucose; Copper; H+; H2O; Potassium; Selenate; Selenite; Sulfate; Magnesium; Manganese; Molybdate; Tungstate; Sodium; Ammonium; Nickel; O2; Phosphate; Zinc.

Boundary reactions, extracellular space, closed by default: Chitobiose.

Subsystem: Extracellular exchange